DTMP biosynthesis via salvage pathway in Vibrio cholerae serotype O1 (strain ATCC 39315 / El Tor Inaba N16961)

Class: Pyrimidine metabolism

Sub-pathway: dTMP from thymine
Step 1 of 2: Thymidine phosphorylase, gene deoA (VC_2349), UniProt Q9KPL8, EC 2.4.2.4
  thymidine + phosphate = 2-deoxy-alpha-D-ribose 1-phosphate + thymine [RHEA:16037]
  Evidence for the pathway: by sequence model
